Pyruvate Metabolism in Escherichia coli W
Subsystem of iWFL_1372, a genome-scale metabolic model of Escherichia coli W. It holds 11 reactions and 32 genes.

- Acetate + ATP <=> Acetyl phosphate + ADP in the cytosol. Acetate kinase (EC 2.7.2.15, 2.7.2.1), encoded by tdcD [ECW_m3384] or ackA [ECW_m2485] or purT [ECW_m2023]. Rhea 11354, 11355; KEGG R00315; MetaNetX MNXR95269.
- Acetyl-CoA + Phosphate <=> Acetyl phosphate + Coenzyme A in the cytosol. Phosphotransacetylase (EC 2.3.1.8), encoded by pta [ECW_m2486] or eutD [ECW_m2677]. Rhea 19521, 19523; KEGG R00230; MetaNetX MNXR103319.
- Acetate + ATP + Coenzyme A => Acetyl-CoA + AMP + Diphosphate in the cytosol. Acetyl-CoA synthetase (EC 6.2.1.1), encoded by acs [ECW_m4435]. Rhea 23179, 23178; KEGG R00235; MetaNetX MNXR95413.
- Acetaldehyde + Coenzyme A + Nicotinamide adenine dinucleotide <=> Acetyl-CoA + H+ + Nicotinamide adenine dinucleotide - reduced in the cytosol. Acetaldehyde dehydrogenase (acetylating) (EC 1.2.1.10), encoded by mhpF [ECW_m0429] or adhE [ECW_m1331]. Rhea 23290, 23291; KEGG R00228; MetaNetX MNXR95210.
- Coenzyme A + 2 Flavodoxin semi oxidized + Pyruvate <=> Acetyl-CoA + CO2 + 2 Flavodoxin reduced + H+ in the cytosol. Pyruvate synthase, encoded by (fldA [ECW_m0737] and ydbK [ECW_m1511]) or (fldB [ECW_m3148] and ydbK [ECW_m1511]). MetaNetX MNXR103064.
- Ethanol + Nicotinamide adenine dinucleotide <=> Acetaldehyde + H+ + Nicotinamide adenine dinucleotide - reduced in the cytosol. Alcohol dehydrogenase (ethanol) (EC 1.1.1.71, 1.1.1.1), encoded by adhP [ECW_m1606] or adhE [ECW_m1331] or frmA [ECW_m0434]. Rhea 25292, 25290; KEGG R00754; MetaNetX MNXR95725.
- D-Lactate + Nicotinamide adenine dinucleotide <=> H+ + Nicotinamide adenine dinucleotide - reduced + Pyruvate in the cytosol. D-lactate dehydrogenase (EC 1.1.1.28), encoded by dld [ECW_m2335] or ldhA [ECW_m1514]. Rhea 16370, 16371; KEGG R00704; MetaNetX MNXR101037.
- Coenzyme A + Pyruvate => Acetyl-CoA + Formate in the cytosol. Pyruvate formate lyase (EC 2.3.1.54), encoded by (pflA [ECW_m1012] and pflB [ECW_m1013]) or (pflA [ECW_m1012] and tdcE [ECW_m3383]) or (pflD [ECW_m4307] and pflC [ECW_m4308]) or ((pflA [ECW_m1012] and pflB [ECW_m1013]) and yfiD [ECW_m2808]). Rhea 11847, 11845; KEGG R00212; MetaNetX MNXR102514.
- Formate + H+ => CO2 + Hydrogen in the cytosol. Formate-hydrogen lyase, encoded by fdhF [ECW_m4445] and hycG [ECW_m2920] and hycF [ECW_m2921] and hyfG [ECW_m2710] and hycD [ECW_m2923] and hycC [ECW_m2924] and hycB [ECW_m2925]. Rhea 27611, 27610; MetaNetX MNXR99594. Closed in the default model.
- Coenzyme A + Flavodoxin (oxidized) - obsolete + H+ + Pyruvate => Acetyl-CoA + CO2 + Flavodoxin (reduced) - obsolete in the cytosol. Pyruvate flavodoxin oxidoreductase (EC 1.2.7.-, 1.2.7.1), encoded by (ygfZ [ECW_m3151] and yohF [ECW_m2339]) or (fklB [ECW_m4571] and yohF [ECW_m2339]). KEGG R10866; MetaNetX MNXR102515.
- H+ + Oxaloacetate => CO2 + Pyruvate in the cytosol. Oxaloacetate decarboxylase (EC 4.1.1.3, 1.1.1.38, 1.1.1.40), encoded by eda [ECW_m2024]. Rhea 15641, 15642; KEGG R00217; MetaNetX MNXR102097.

Genes: mhpF, adhE, tdcD, ackA, purT, acs, adhP, frmA, fdhF, hycG, hycF, hyfG, hycD, hycC, hycB, dld, ldhA, eda, pflA, pflB, tdcE, pflD, pflC, yfiD, fldA, ydbK, fldB, pta, eutD, ygfZ, yohF, fklB